Pathway: coenzyme A biosynthesis
Organism: Burkholderia mallei (strain SAVP1)

Class: Cofactor biosynthesis

Sub-pathway: CoA from (R)-pantothenate
Step 1 of 5: Type III pantothenate kinase, gene coaX (BMASAVP1_A0236), UniProt A1V034, EC 2.7.1.33
  (R)-pantothenate + ATP = (R)-4'-phosphopantothenate + ADP + H(+) [RHEA:16373]
  Cofactors: NH4(+), K(+)
  Location: Cytoplasm
  Function: Catalyzes the phosphorylation of pantothenate (Pan), the first step in CoA biosynthesis.
  Evidence for the pathway: by sequence model
Step 4 of 5: Phosphopantetheine adenylyltransferase, gene coaD (BMASAVP1_A0093), UniProt A1UZP1, EC 2.7.7.3
  (R)-4'-phosphopantetheine + ATP + H(+) = 3'-dephospho-CoA + diphosphate [RHEA:19801]
  Cofactors: Mg(2+)
  Location: Cytoplasm
  Function: Reversibly transfers an adenylyl group from ATP to 4'-phosphopantetheine, yielding dephospho-CoA (dPCoA) and pyrophosphate.
  Evidence for the pathway: by sequence model
